Left side:
- (8Z,11Z,14Z)-eicosatrienoate [all-cis-icosa-8,11,14-trienoate]: CHEBI:71589; formula C20H33O2, charge -1; SMILES CCCCC/C=C\C/C=C\C/C=C\CCCCCCC(=O)[O-]
- O2 [dioxygen]: CHEBI:15379; formula O2, charge 0; SMILES O=O
Right side:
- (8Z,10E,14Z)-12-hydroperoxyeicosatrienoate [12-HPE(8,10,14)TrE(1−)]: CHEBI:83334; formula C20H33O4, charge -1; SMILES CCCCC/C=C\CC(/C=C/C=C\CCCCCCC(=O)[O-])OO
Reaction SMILES (left to right): CCCCC/C=C\C/C=C\C/C=C\CCCCCCC(=O)[O-].O=O>>CCCCC/C=C\CC(/C=C/C=C\CCCCCCC(=O)[O-])OO
Status: approved, chemically balanced.

Enzymes curated in Swiss-Prot (3 proteins, 3 organisms):
- Homo sapiens (Human): ALOX12B, Arachidonate 12-lipoxygenase, 12R-type (O75342; physiological direction left-to-right; experimental; PMID:9837935)
- Mus musculus (Mouse): Alox12b, Arachidonate 12-lipoxygenase, 12R-type (O70582; physiological direction left-to-right; by similarity)
- Rattus norvegicus (Rat): Alox12b, Arachidonate 12-lipoxygenase, 12R-type (Q2KMM4; physiological direction left-to-right; by similarity)

Literature: PMID:9837935

These participants make up RHEA:43468: (8Z,11Z,14Z)-eicosatrienoate + O2 = (8Z,10E,14Z)-12-hydroperoxyeicosatrienoate
General form of 1 reaction(s):
- (8Z,11Z,14Z)-eicosatrienoate + O2 = (12S)-hydroperoxy-(8Z,10E,14Z)-eicosatrienoate (RHEA:41328)
